Pcdhgb2
Organism: Mus musculus

Ligands in cell-cell communication lists:
1. Pcdhgb2: listed by CellChatDB v2, ConnectomeDB2025; PCDH signalling; cell-cell contact; PMID 35253643, 32694982, 20679223, 25171406